Biosynthesis of Meilingmycin A, Meilingmycin B, Meilingmycin E, Meilingmycin D and 1 more in Streptomyces nanchangensis

Organism: Streptomyces nanchangensis (NCBI taxon 204925)
Biosynthetic class: PKS, Type I
Locus: FJ952082.1
Annotation: completeness unknown, quality questionable.

Compounds
Meilingmycin A: C36H50O9, 626.3455 Da; SMILES C/C(C)=C\C(OCC([C@H]([C@@]1([H])OC/C2=C\C=C\[C@@H](C3)C)O)=C[C@@]([C@@]12O)([H])C(O[C@@H]4C[C@@]5(O[C@H](C/C=C3\C)C4)CC[C@@H]([C@H](O5)C)C)=O)=O; structure evidence: NMR [doi:10.1128/aem.02262-09]
Meilingmycin B: C37H52O9, 642.3611 Da; SMILES C/C(CC)=C\C(OCC([C@H]([C@@]1([H])OC/C2=C\C=C\[C@@H](C3)C)O)=C[C@@]([C@@]12O)([H])C(O[C@@H]4C[C@@]5(O[C@H](C/C=C3\C)C4)CC[C@@H]([C@H](O5)C)C)=O)=O; structure evidence: NMR [doi:10.1128/aem.02262-09]
Meilingmycin E: C32H48O8, 560.3349 Da; SMILES CC([C@H](C(O)[C@@]1(O)/C(CO)=C/C=C/[C@@H](C2)C)OC)=C[C@@]1([H])C(O[C@@H]3C[C@@]4(O[C@H](C/C=C2\C)C3)CC[C@@H]([C@H](O4)C)C)=O; structure evidence: NMR [doi:10.1128/aem.02262-09]
Meilingmycin D: C32H48O7, 544.3400 Da; SMILES CC([C@H](C[C@@]1(O)/C(CO)=C/C=C/[C@@H](C2)C)OC)=C[C@@]1([H])C(O[C@@H]3C[C@@]4(O[C@H](C/C=C2\C)C3)CC[C@@H]([C@H](O4)C)C)=O; structure evidence: NMR [doi:10.1128/aem.02262-09]
Meilingmycin C: C37H52O9, 640.3611 Da; SMILES C/C(C)=C\C(OCC([C@H]([C@@]1([H])OC/C2=C\C=C\[C@@H](C3)C)O)=C[C@@]([C@@]12O)([H])C(O[C@@H]4C[C@@]5(O[C@H](C/C=C3\C)C4)CC[C@@H]([C@H](O5)CC)C)=O)=O; structure evidence: NMR [doi:10.1128/aem.02262-09]

Genes, in cluster order
ADC45511.1 (446 aa, - strand): Na+/H+ antiporter
ADC45512.1 (225 aa, - strand): intracellular protease/amidase
ADC45513.1 (299 aa, + strand): LysR-family transcriptional regulator. predicted role: regulatory
ADC45514.1 (398 aa, + strand): cytochrome P450. predicted role: biosynthetic, additional; domains p450
pks2 (ADC45515.1; 1954 aa, - strand): modular polyketide synthase. predicted role: biosynthetic; domain order PKS_KS(Modular-KS) - PKS_AT - PKS_DH - PKS_KR - ACP - Thioesterase
pks1 (ADC45516.1; 2289 aa, - strand): modular polyketide synthase. predicted role: biosynthetic; domain order PKS_AT - PKS_PP - PKS_KS(Modular-KS) - PKS_AT - PKS_KR - ACP
ADC45517.1 (572 aa, + strand): AMP-dependent synthetase and ligase. predicted role: biosynthetic, additional; domain order CAL_domain
ADC45518.1 (288 aa, + strand): hypothetical protein
ADC45519.1 (176 aa, + strand): thioesterase
ADC45520.1 (96 aa, + strand): acyl carrier protein. predicted role: biosynthetic, additional; domain order PP-binding
ADC45521.1 (289 aa, + strand): cyclopropane-fatty-acyl-phospholipid synthase. predicted role: biosynthetic, additional; domain order oMT
ADC45522.1 (290 aa, + strand): acyl-[acyl-carrier protein] desaturase
ADC45523.1 (537 aa, - strand): secreted amidase. predicted role: biosynthetic, additional
ADC45524.1 (167 aa, - strand): hypothetical protein
ADC45525.1 (682 aa, + strand): alpha-glucuronidase
ADC45526.1 (1277 aa, - strand): hypothetical protein
ADC45527.1 (475 aa, - strand): gluconate transporter
ADC45528.1 (328 aa, - strand): hypothetical protein
ADC45529.1 (557 aa, + strand): two-component system histidine kinase
ADC45530.1 (230 aa, + strand): two-component system response regulator. predicted role: regulatory
ADC45531.1 (374 aa, - strand): hypothetical protein
ADC45532.1 (191 aa, - strand): heavy metal translocating P-type ATPase
ADC45533.1 (383 aa, + strand): hypothetical protein
meiA2 (ADC45534.1; 5987 aa, + strand): modular polyketide synthase. predicted role: biosynthetic; domain order PKS_Docking_Nterm - PKS_KS(Modular-KS) - PKS_AT - ACP - PKS_KS(Modular-KS) - PKS_AT - PKS_KR - ACP - PKS_KS(Modular-KS) - PKS_AT - PKS_KR - PKS_PP - PKS_KS(Modular-KS) - PKS_AT - PKS_DH - PKS_KR - ACP - PKS_Docking_Cterm
meiC (AAM97313.1; 330 aa, + strand): post-polyketide modification protein
meiE (AAM97314.1; 459 aa, - strand): cytochrome P450 hydroxylase. predicted role: biosynthetic, additional; domains p450
meiA4 (ADC45535.1; 5277 aa, - strand): modular polyketide synthase. predicted role: biosynthetic; domain order PKS_Docking_Nterm - PKS_KS(Modular-KS) - PKS_AT - PKS_KR - PKS_PP - PKS_KS(Modular-KS) - PKS_AT - PKS_KR - PKS_PP - PKS_KS(Modular-KS) - PKS_AT - PKS_DH - PKS_KR - ACP - Thioesterase
ADC45536.1 (266 aa, + strand): reductase. predicted role: biosynthetic, additional; domain order PKS_KR
meiF (AAP13848.2; 270 aa, - strand): C5-ketoreductase. predicted role: biosynthetic, additional; domain order PKS_KR
ADC45537.1 (251 aa, - strand): hypothetical protein
meiA3 (ADC45538.1; 5822 aa, - strand): modular polyketide synthase. predicted role: biosynthetic; domain order PKS_KS(Modular-KS) - PKS_AT - PKS_DH - PKS_ER - PKS_KR - PKS_PP - PKS_KS(Modular-KS) - PKS_AT - PKS_DH - PKS_KR - ACP - PKS_KS(Modular-KS) - PKS_AT - PKS_DH - PKS_KR - ACP - PKS_Docking_Cterm
meiR (ADC45539.1; 964 aa, - strand): LuxR-family transcriptional regulator. predicted role: regulatory
ADC45540.1 (383 aa, + strand): hypothetical protein
ADC45541.1 (480 aa, + strand): beta-lactamase-like protein. predicted role: biosynthetic, additional
ADC45542.1 (498 aa, - strand): Na+/solute symporter
ADC45543.1 (76 aa, - strand): hypothetical protein
ADC45544.1 (126 aa, + strand): hypothetical protein
ADC45545.1 (276 aa, + strand): hydroxypyruvate isomerase
ADC45546.1 (298 aa, + strand): 2-hydroxy-3-oxopropionate reductase. predicted role: biosynthetic, additional
ADC45547.1 (589 aa, + strand): glyoxylate carboligase. predicted role: biosynthetic, additional; domains TPP_enzyme_N, TPP_enzyme_C
ADC45548.1 (396 aa, - strand): mandelate racemase. predicted role: biosynthetic, additional
ADC45549.1 (259 aa, - strand): 5-carboxymethyl-2-hydroxymuconate delta-isomerase
ADC45550.1 (453 aa, - strand): anion/cation symporter. predicted role: transport
ADC45551.1 (261 aa, + strand): dimethylmenaquinone methyltransferase
ADC45552.1 (169 aa, + strand): hypothetical protein
ADC45553.1 (503 aa, + strand): aldehyde dehydrogenase. predicted role: biosynthetic, additional; domains Aldedh
ADC45554.1 (285 aa, - strand): aldose 1-epimerase
ADC45555.1 (482 aa, + strand): sugar transporter. predicted role: transport
ADC45556.1 (298 aa, + strand): 2-hydroxycyclohexanecarboxyl-CoA dehyrogenase. predicted role: biosynthetic, additional
ADC45557.1 (389 aa, + strand): isomerase. predicted role: biosynthetic, additional
ADC45558.1 (262 aa, - strand): transcriptional regulator. predicted role: regulatory
ADC45559.1 (241 aa, - strand): acetyl-xylan esterase. predicted role: biosynthetic, additional
ADC45560.1 (287 aa, - strand): citrate lyase beta subunit
ADC45561.1 (294 aa, - strand): hypothetical protein
ADC45562.1 (199 aa, - strand): sulfopyruvate decarboxylase beta subunit. predicted role: biosynthetic, additional; domains TPP_enzyme_C
ADC45563.1 (178 aa, - strand): sulfopyruvate decarboxylase alpha subunit. predicted role: biosynthetic, additional; domains TPP_enzyme_N
ADC45564.1 (274 aa, - strand): hydrolase. predicted role: biosynthetic, additional; domains PF00561, Abhydrolase_6
ADC45565.1 (317 aa, - strand): LysR-family transcriptional regulator. predicted role: regulatory
ADC45566.1 (394 aa, + strand): L-carnitine dehydratase. predicted role: biosynthetic, additional
ADC45567.1 (387 aa, + strand): acyl-CoA dehydrogenase. predicted role: biosynthetic, additional; domains Acyl-CoA_dh_N, Acyl-CoA_dh_M, Acyl-CoA_dh_1
ADC45568.1 (1071 aa, - strand): rhamnosidase
ADC45569.1 (106 aa, - strand): hypothetical protein
ADC45570.1 (216 aa, - strand): transcriptional regulator. predicted role: regulatory
ADC45571.1 (220 aa, + strand): hypothetical protein
ADC45572.1 (197 aa, - strand): TetR-family transcriptional regulator. predicted role: regulatory
ADC45573.1 (339 aa, + strand): aldoketoreductase. predicted role: biosynthetic, additional
ADC45574.1 (281 aa, + strand): flavin-dependent oxidoreductase. predicted role: biosynthetic, additional
ADC45575.1 (503 aa, - strand): hydrolase
ADC45576.1 (350 aa, + strand): hypothetical protein. predicted role: biosynthetic, additional; domains PhyH
ADC45577.1 (441 aa, + strand): hypothetical protein
ADC45578.1 (396 aa, + strand): lysine/ornithine decarboxylase. predicted role: biosynthetic, additional; domains Orn_Arg_deC_N
ADC45579.1 (176 aa, + strand): hypothetical protein
ADC45580.1 (399 aa, + strand): transmembrane transport protein. predicted role: transport
ADC45581.1 (433 aa, - strand): glycoside hydrolase
ADC45582.1 (989 aa, - strand): hypothetical protein
ADC45583.1 (334 aa, + strand): sugar-binding transcriptional regulator. predicted role: regulatory
ADC45584.1 (611 aa, + strand): monooxygenase. predicted role: other
ADC45585.1 (565 aa, + strand): hypothetical protein
meiA1 (ADC45586.1; 4330 aa, + strand): modular polyketide synthase. predicted role: biosynthetic; domain order PKS_AT - PKS_PP - PKS_KS(Modular-KS) - PKS_AT - PKS_KR - PKS_PP - PKS_KS(Modular-KS) - PKS_AT - PKS_DH - PKS_ER - PKS_KR - ACP - PKS_Docking_Cterm
meiD (ADC45587.1; 286 aa, + strand): C5-O-methyltransferase. predicted role: biosynthetic, additional; domain order oMT
ADC45588.1 (1231 aa, - strand): hydrolase
ADC45589.1 (261 aa, - strand): short-chain dehydrogenase/reductase SDR. predicted role: biosynthetic, additional; domain order PKS_KR
ADC45590.1 (597 aa, - strand): beta-glucuronidase precursor
ADC45591.1 (405 aa, - strand): beta-glucosidase
ADC45592.1 (291 aa, - strand): ABC transporter. predicted role: transport
ADC45593.1 (611 aa, - strand): ABC transporter. predicted role: transport
ADC45594.1 (318 aa, - strand): transporter. predicted role: transport
ADC45595.1 (520 aa, - strand): extracellular solute-binding protein. predicted role: transport
ADC45596.1 (202 aa, + strand): TetR-family transcriptional regulator. predicted role: regulatory
ADC45597.1 (342 aa, - strand): LacI-family transcriptional regulator. predicted role: regulatory
ADC45598.1 (323 aa, + strand): carbohydrate kinase. predicted role: biosynthetic, additional
ADC45599.1 (300 aa, + strand): hypothetical protein

References: PMID 12811466, PMID 20348291, doi:10.1128/aem.02262-09